Gulp1 mouse PMID:36870066
Organism: Mus musculus
Type: Gene Ontology causal activity model
Gene products: Gulp1

Steps, upstream to downstream:
1. activity of Gulp1 [mutant phenotype: PMID 36870066]
   is causally upstream of or within estrogen metabolic process [mutant phenotype: PMID 36870066]

2. activity of Gulp1 [mutant phenotype: PMID 36870066]
   is causally upstream of or within bone development [mutant phenotype: PMID 36870066]

3. activity of Gulp1 [mutant phenotype: PMID 36870066]
   is causally upstream of or within osteoclast differentiation [mutant phenotype: PMID 36870066]

4. activity of Gulp1 [mutant phenotype: PMID 36870066]
   is causally upstream of or within step 5 (actomyosin contractile ring assembly actin filament organization) [mutant phenotype: PMID 36870066]

5. actomyosin contractile ring assembly actin filament organization
   occurs in: osteoclast [PMID 36870066]

6. activity of Gulp1 [mutant phenotype: PMID 36870066]
   is causally upstream of or within step 7 (microtubule polymerization) [mutant phenotype: PMID 36870066]

7. microtubule polymerization
   occurs in: osteoclast [PMID 36870066]